# large subunit ribosomal protein L18e
KEGG ortholog K02883
Symbol: RP-L18e, RPL18

Pathways:
* Ribosome (map03010)
* Coronavirus disease - COVID-19 (map05171)

Diseases:
* Diamond-Blackfan anemia (H00237)

Functional classification:
* KEGG Orthology (KO) > Brite Hierarchies > Protein families: genetic information processing > Ribosome
* Ribosome > Ribosomal proteins > Eukaryotes > Large subunit
* Ribosome > Ribosomal proteins > Archaea > Large subunit
* Ribosomal proteins [br01610.html] > Ribosomal proteins in prokaryotes and eukaryotes

Genes in model organisms:
* Homo sapiens (human): RPL18
* Mus musculus (house mouse): Rpl18
* Drosophila melanogaster (fruit fly): RpL18
* Caenorhabditis elegans (nematode): rpl-18
* Saccharomyces cerevisiae (budding yeast): RPL18B, RPL18A
* Arabidopsis thaliana (thale cress): AT2G47570, RPL18, AT5G27850
* Rattus norvegicus (rat): Rpl18
* Danio rerio (zebrafish): rpl18
* Schizosaccharomyces pombe (fission yeast): rpl1801, rpl1802
* Oryza sativa japonica (Japanese rice): 4332793, 4337849, 4344265

Cross-references:
* COG: COG1727
* GO: 0022625

References:
* Fromm-Dornieden C et al. Novel polysome messages and changes in translational activity appear after induction of adipogenesis in 3T3-L1 cells. BMC Mol Biol 13:9 (2012) doi:10.1186/1471-2199-13-9
* Odintsova TI et al. Characterization and analysis of posttranslational modifications of the human large cytoplasmic ribosomal subunit proteins by mass spectrometry and Edman sequencing. J Protein Chem 22:249-58 (2003) doi:10.1023/a:1025068419698
